MNXR174468: helper-component proteinase

Reaction: cleaved helper component proteinase + Peptides = helper component proteinase + H2O
Not balanced or not checked.
EC numbers: 3.4.22.45 (helper-component proteinase)

The same reaction in each source database:
- ModelSEED rxn18128 (helper-component proteinase; 3.4.22.45-RXN.c; HC-Pro): H2O + helper-component-proteinease = Cleaved-Helper-Comp-Proteinease + Peptides
